Organism: Homo sapiens

Regulation collected from pathway and interaction resources:
1. ABL1 (Tyrosine-protein kinase ABL1) inhibits [this gene product] [PhosphoSite, REACH, SIGNOR, iPTMnet; PMID 23006999]
2. RUBCNL (Protein associated with UVRAG as autophagy enhancer) activates [this gene product] [SIGNOR; PMID 30704899]
3. TBK1 (Serine/threonine-protein kinase TBK1) activates [this gene product] [PhosphoSite, REACH, SIGNOR, Sparser; PMID 30827897]
4. AR (Androgen receptor) regulates transcription of [this gene product] [HTRIdb; PMID 20610535]
5. Phosphorylation at Tyr157 by ABL1 [PhosphoSite, REACH, SIGNOR; PMID 23006999]
6. Phosphorylation at Ser202 by TBK1 [PhosphoSite, REACH, SIGNOR, Sparser; PMID 30827897]
7. Binding partners, no direction known: GABARAP [ELM, HINT; PMID 32817423]; SNAP29 [HINT, HPRD, IntAct, KEGG; PMID 23217709, 25419848, 25686604, 32817423, 33422265, 33961781, 9852078]; VAMP8 [HINT, IntAct; PMID 23217709, 25419848, 25686604, 32817423, 33422265]

Intercellular roles and location: intracellular, transmembrane

Target: STX17
Identifier: P56962
Protein name: Syntaxin-17